Relations of Homo sapiens TAFAZZIN in KEGG, through Pathway Commons
Pathway Commons derived these pairs by rule from the database's reactions. Any PMIDs belong to those reactions, and may not test the pair.

TAFAZZIN catalyses a step that follows the step catalysed by AWAT2; LPCAT2; SOAT1.
TAFAZZIN catalyses a step that precedes the step catalysed by AACS; AANAT; AASDHPPT; ACAA1; ACAA2; ACAT1; ACOT2; ACSL4; ACSM5; ACSS2; AKR1B10; ALAS1; ALAS2; ALDH6A1; ASAH1; AWAT2; BAAT; CERS1; CES5A; COASY; CPT1A [PMID 6361812, 8132483, 14598172, 18175080, 20591710]; CPT1B [PMID 6361812, 8132483, 14598172, 18175080, 20591710]; CPT1C [PMID 6361812, 8132483, 14598172, 18175080, 20591710]; CPT2 [PMID 6361812, 8132483, 14598172, 18175080, 20591710]; DLAT.
TAFAZZIN catalyses a step that precedes the step catalysed by DLD; DLST; ELOVL6; GCAT; HIBCH; LPCAT2; NAGS; OGDH; OGDHL; PAFAH2; PDHB; PIGW; PPT1; SAT2; SCP2; SLC27A5; SOAT1; SPTLC1; SUCLA2; SUCLG1; SUCLG2.